Organism: Mus musculus
Source: PhosphoSitePlus kinase-substrate dataset
Notation: residue and position, then seven residues on each side, with modifiable residues in lower case

Substrates (1):
- Mapk9 (mitogen-activated protein kinase 9): T183 ACTNFMMtPyVVtRY in Pkinase (in vivo, human kinase); Y185 TNFMMtPyVVtRYYR in Pkinase (in vivo, human kinase)

Kinase: Map2k7 (mitogen-activated protein kinase kinase 7)
